Organism: Pseudomonas aeruginosa PAO1
Location: Cytoplasmic Membrane
Specific function: cytochrome-c oxidase activity

Protein: Cytochrome c oxidase, cbb3-type, CcoN subunit cytochrome c oxidase polypeptide I homolog (heme b/copper cytochrome c oxidase subunit) (ccoN1, PA1554); also called ccoN; fixN; cytN